superpathway of L-threonine biosynthesis

Organisms with evidence: Escherichia coli K-12 substr. MG1655
Source: MetaCyc
The source copy stores no step order; order and directions below are inferred from shared metabolites.

Identifier: THRESYN-PWY
Pathway class: L-threonine Biosynthesis
Part of: superpathway of L-lysine, L-threonine and L-methionine biosynthesis I
Sub-pathways: L-aspartate biosynthesis; L-threonine biosynthesis; L-homoserine biosynthesis
Expected taxonomic range: Fungi; Viridiplantae; Bacteria; Archaea
References: PMID 11368768, 13129211, 6150934

Summary:
The overall superpathway of threonine biosynthesis as shown here covers the entire process of converting the central energy metabolism molecule oxaloacetate into threonine.

This pathway is regulated at multiple points by its end product, both via enzyme inhibition and attenuation. Attenuation in response to isoleucine and threonine represses the second, fourth, fifth, and sixth steps in this pathway. In addition, the enzymatic activity of ThrA is inhibited by threonine, regulating flux through the second and fourth steps in the pathway.

The presence of three enzymes carrying out the second step and two enzymes carrying out the fourth step in the threonine biosynthesis pathway reflects the many downstream products that depend on those reaction steps. Look at the superpathway of L-lysine, L-threonine and L-methionine biosynthesis I for a full explanation of the overarching regulatory relationships affecting these pathway steps.

Reaction steps:
1. oxaloacetate + L-glutamate <=> L-aspartate + 2-oxoglutarate (EC 2.6.1.1; ASPAMINOTRANS-RXN)
   enzyme: aspartate aminotransferase [Pseudoalteromonas haloplanktis], encoded by aspC (Q3IED5)
   enzyme: aspartate transaminase [Rattus norvegicus], encoded by Got1 (P13221)
   enzyme: aspartate aminotransferase [Sus scrofa], encoded by GOT1 (P00503); cofactors: pyridoxal 5'-phosphate; inhibited by glutarate, maleate, succinate, adipate; located in cytosol
   enzyme: aspartate transaminase [Panicum miliaceum], encoded by AAT3 (Q43305); located in mitochondrion
   enzyme: aspartate aminotransferase [Methanocaldococcus jannaschii], encoded by serC (MJ0959)
   enzyme: aspartate aminotransferase [Saccharomyces cerevisiae], encoded by AAT2 (YLR027C); cofactors: pyridoxal 5'-phosphate
   enzyme: aspartate aminotransferase [Homo sapiens], encoded by GOT1 (P17174); located in cytosol
   enzyme: aspartate aminotransferase [Sulfolobus solfataricus], encoded by aspB-2 (SSO0897); cofactors: pyridoxal 5'-phosphate; inhibited by sodium tetrahydridoborate
   enzyme: aspartate transaminase [Escherichia coli], encoded by aspC (b0928); cofactors: pyridoxal 5'-phosphate; inhibited by (S)-4-amino-4,5-dihydro-2-thiophenecarboxylate, maleate (competitive), 2-methylaspartate (allosteric); located in cytosol
   enzyme: aspartate aminotransferase, gene not recorded
2. L-aspartate + ATP => L-aspartyl-4-phosphate + ADP (EC 2.7.2.4; ASPARTATEKIN-RXN)
   enzyme: aspartokinase [Corynebacterium glutamicum], encoded by lysCβ (Cgl0251)
   enzyme: aspartate kinase I [Bacillus subtilis], encoded by dapG (BSU16760); inhibited by meso-diaminopimelate; located in cytosol
   enzyme: aspartate kinase [Escherichia coli], encoded by thrA (b0002); activated by L-homoserine; inhibited by L-threonine (competitive), L-lysine
   enzyme: aspartate kinase [Methanocaldococcus jannaschii], encoded by MJ0571; cofactors: Mg2+; inhibited by L-threonine (competitive)
   enzyme: aspartate kinase [Escherichia coli], encoded by lysC (b4024); inhibited by L-lysine (allosteric), S-(2-aminoethyl)-L-cysteine, L-leucine; located in cytosol
   enzyme: aspartate kinase [Escherichia coli], encoded by metL (b3940); located in cytosol
   enzyme: aspartate kinase [Arabidopsis thaliana], encoded by AK3 (At3g02020)
   enzyme: aspartate kinase II [Bacillus subtilis], encoded by lysCβ (BSU28470); activated by ammonium, K+; inhibited by L-lysine (noncompetitive)
   enzyme: aspartokinase [Halomonas elongata DSM 2581], encoded by lysC (E1V8H0)
   enzyme: aspartate kinase III [Bacillus subtilis], encoded by yclM (BSU03790); activated by L-threonine (allosteric); inhibited by L-lysine (noncompetitive)
3. L-aspartyl-4-phosphate + NADPH + H+ <=> L-aspartate 4-semialdehyde + phosphate + NADP+ (EC 1.2.1.11; ASPARTATE-SEMIALDEHYDE-DEHYDROGENASE-RXN)
   enzyme: aspartate-semialdehyde dehydrogenase [Methanocaldococcus jannaschii], encoded by asd (MJ0205)
   enzyme: aspartate semialdehyde dehydrogenase [Arabidopsis thaliana], encoded by AT1G14810 (Q8VYI4)
   enzyme: aspartate-β-semialdehyde dehydrogenase [Vibrio cholerae], encoded by asd (VC_2036)
   enzyme: aspartate-semialdehyde dehydrogenase [Halomonas elongata DSM 2581], encoded by asd (E1VB58); inhibited by formaldehyde
   enzyme: aspartate-semialdehyde dehydrogenase [Escherichia coli], encoded by asd (b3433); inhibited by glutathione, boric acid, 5,5'-dithio-bis-2-nitrobenzoate, ammonium, Na+, L-2-amino-4-oxo-5-chloropentanoate (competitive), K+, iodoacetate (noncompetitive), p-hydroxymercuribenzoate (noncompetitive), tris, N-ethylmaleimide (noncompetitive), L-cystine; located in cytosol
   enzyme: aspartate semialdehyde dehydrogenase [Bacillus subtilis], encoded by asd (BSU16750)
4. L-aspartate 4-semialdehyde + NAD(P)H + H+ => L-homoserine + NAD(P)+ (EC 1.1.1.3; HOMOSERDEHYDROG-RXN)
   enzyme: homoserine dehydrogenase [Escherichia coli], encoded by thrA (b0002); activated by L-threonine (allosteric), ATP, K+; inhibited by L-2-amino-4-oxo-5-chloropentanoate
   enzyme: homoserine dehydrogenase [Escherichia coli], encoded by metL (b3940); located in cytosol
5. L-homoserine + ATP => H+ + O-phospho-L-homoserine + ADP (EC 2.7.1.39; HOMOSERKIN-RXN)
   enzyme: homoserine kinase [Arabidopsis thaliana], encoded by hsk (At2g17265); cofactors: K+, Mg2+; located in chloroplast
   enzyme: homoserine kinase [Escherichia coli], encoded by thrB (b0003); cofactors: K+, Mg2+; inhibited by L-cysteine (competitive), L-lysine (noncompetitive), L-homoserine, 2-aminobutanoate (competitive), 2-chloro-L-alanine (competitive), L-homocysteine (competitive), L-threonine (competitive); located in cytosol
   enzyme: homoserine kinase [Methanocaldococcus jannaschii], encoded by thrB (MJ1104); cofactors: Mg2+; inhibited by L-threonine (competitive)
   enzyme: homoserine kinase [Desulfovibrio vulgaris], encoded by thrB (B8DPL9)
6. O-phospho-L-homoserine + H2O => phosphate + L-threonine (EC 4.2.3.1; THRESYN-RXN)
   enzyme: threonine synthase [Escherichia coli], encoded by thrC (b0004); cofactors: pyridoxal 5'-phosphate; inhibited by 4-phosphooxy-L-threonine; located in cytosol
   enzyme: threonine synthase [Methanocaldococcus jannaschii], encoded by thrC (MJ1465); cofactors: pyridoxal 5'-phosphate

Genes (20): aspC, Got1, GOT1, AAT3, serC, AAT2, aspB-2, lysCβ, dapG, thrA, MJ0571, lysC, metL, AK3, yclM, asd, AT1G14810, hsk, thrB, thrC
